LncRNA H19 how mediates glycolysis via miR-675-5p/PFKFB3 in oral CAFs
Glycolysis reprogramming in cancer-associated fibroblasts promotes the growth of oral cancer through the lncRNA H19/miR-675-5p/PFKFB3 signaling pathway. Jin Yang, et al. Int J Oral Sci. 2021;13:12. PMC7991655, Fig. 6

Schematic overview of lncRNA H19 how mediates glycolysis via miR-675-5p/PFKFB3 in oral CAFs. GLUT, glucose transporters; G6P, glucose-6-phosphate; F6P, fructose 6-phosphate; F-1,6-BP fructose 1,6 bisphosphates, FBP fructose 1,6-bisphosphatase; 3-PG, 3-phosphoglycerate; PEP, phosphoenolpyruvate. Created with BioRender.com
